Pathway figure: Regulation and signaling crosstalk of the Hippo pathway
Paper: Hippo Pathway: An Emerging Regulator of Craniofacial and Dental Development. J. Wang, et al. J Dent Res. 2017 Oct;96(11):1229-1237. PMC5613881, Figure 2
Candidate Homo sapiens genes, from OCR of the figure and alias matching: MST1, LATS1, LATS2, RHO, APC, CTNNB1

Caption: A model for the regulation and signaling crosstalk of the Hippo pathway. As shown in the art, the Hippo pathway is regulated by mechanical signals, microRNAs, and crosstalk with Wnt, bone morphogenic protein, and TGF-β pathways. In addition, many other signals, such as G protein–coupled receptor and Notch pathway signals, can regulate or crosstalk with the Hippo pathway. ECM, extracellular matrix.
